# enterotoxin Set1B
KEGG ortholog K11012
Symbol: set1B

Pathways
Shigellosis (map05131)

Functional classification
KEGG Orthology (KO) > Brite Hierarchies > Protein families: signaling and cellular processes > Bacterial toxins
Bacterial toxins > Type III toxins: Intracellular toxins > Others > Enterotoxin ShET-1

References
Behrens M et al. Regulation of the overlapping pic/set locus in Shigella flexneri and enteroaggregative Escherichia coli. Infect Immun 70:2915-25 (2002) doi:10.1128/IAI.70.6.2915-2925.2002
